Control of TLR4-mediated signaling in MCs
Signal Transduction Pathways Activated by Innate Immunity in Mast Cells: Translating Sensing of Changes into Specific Responses. Zyanya P. Espinosa-Riquer, et al. Cells. 2020 Nov;9(11):2411. PMC7693401, F3

Control of TLR4-mediated signaling in MCs. Morphine, GTS-21 and adenine have been proven to control TLR4-induced cytokine production on MCs (left side). Morphine exert its effects by acting at μ/δ opioid receptors while GTS-21 (see reference []) inhibits LPS-dependent response through the activation of nAchRα7 receptor. Although adenine has been demonstrated to inhibit TLR4-induced responses, the receptor or mechanism by which it mediates that effect has not been described. Symbols of the distinct molecules were included in the interior of the cell to illustrate the points of TLR4 signaling pathway blockade. ET on MCs (right side) can be developed by direct (blue) or indirect (red) mechanisms. Direct tolerance depends on the increase of SHIP, IRAK-M and SOCS1/3 expression and the inhibition of IKK, p65-NFκB, p38 and ERK1/2 phosphorylation. Inhibition of the histone H3K9 demethylation also participates on this phenomenon. Cross tolerance includes the production and autocrine action of TGF-β and 2-AG. TGF-β contributes to the expression of SHIP, however, the specific activation of a receptor has not been described. By the activation of CB2 receptor, 2-AG induces the expression of SHIP and IRAK-M and inhibits the phosphorylation of IKK and p65-NFκB, thereby, inhibiting TNF-α production. Figure created with Biorender.com.

Possible Homo sapiens genes, matched automatically to the figure's text: TLR4, MYD88, IRAK4, IRAK1, TRAF6, SOCS1, SOCS3, ATF2, SNAP23
